# CZSC, seed

Organism: Arabidopsis thaliana
Source: GreenCells
Tissue: seed

Markers from single-cell data (lncRNA) (35):
- ATHA_LNC000600
- STRG.4560
- AT3G03702 (ncRNA)
- AT2G42835 (ncRNA)
- ATHA_LNC000605
- ATHA_LNC000479
- ATHA_LNC000457
- AT3G09155 (ncRNA)
- STRG.3971
- AT2G30984 (ncRNA)
- AT1G04247 (ncRNA)
- AT5G09405 (ncRNA)
- AT1G09823 (ncRNA)
- AT1G06217 (ncRNA)
- AT2G08560 (ncRNA)
- STRG.15194
- STRG.8832
- ATHA_LNC000689
- ATHA_LNC000044
- ATHA_LNC000510
- AT2G09710 (ncRNA)
- STRG.4395
- AT3G03105 (ncRNA)
- STRG.8243
- STRG.20128
- ATHA_LNC000017
- AT4G08785 (ncRNA)
- ATHA_LNC000155
- AT1G07187 (ncRNA)
- AT1G05733 (ncRNA)
- STRG.15325
- AT1G09607 (ncRNA)
- AT1G76892 (ncRNA)
- ATHA_LNC000720
- AT1G04697 (ncRNA)
